How to make a red flower: the combinatorial effect of pigments
How to make a red flower: the combinatorial effect of pigments. Julienne Ng, et al. AoB Plants. 2016;8:plw013. PMC4804202, F1

Simplified version of the flavonoid biosynthetic pathway showing the production of the three major types of anthocyanin pigments (the glycosides of anthocyanidins): those derived from pelargonidin (mainly red), from cyanidin (mainly purple) and from delphinidin (mainly blue). These are distinguished by their level of hydroxylation: one B-ring hydroxyl group for pelargonidin, two for cyanidin, three for delphinidin. Arrows indicate enzymatic reactions with enzymes shown in boxes, and products and precursors outside of boxes. ANS, anthocyanidin synthase; CHI, chalcone isomerase; CHS, chalcone synthase; DFR, dihydroflavonol-4-reductase; DHK, dihydrokaempferol; DHM, dihydromyricetin; DHQ, dihydroquercetin; F3H, flavanone 3-hydroxylase; F3′H, flavonoid 3′-hydroxylase; F3′5′H, flavonoid 3′,5′-hydroxylase.

Candidate Homo sapiens genes, from OCR of the figure and alias matching: LYST
